MNXR157580: Galactolipid galactosyltransferase(20:5(5Z,8Z,11Z,14Z,17Z)/16:2(9Z,12Z))

Reaction: 1,2-Diacyl-sn-glycerol(14:0/16:0) (MNXM1091498) + Digalactosyl-diacylglycerol(20:5(5Z,8Z,11Z,14Z,17Z)/16:2(9Z,12Z)) (MNXM1092846) = 1,2-Diacyl-3-O-galactosyl-sn-glycerol(14:0/16:0) (MNXM1093362) + 1,2-Diacyl-3-O-galactosyl-sn-glycerol(20:5(5Z,8Z,11Z,14Z,17Z)/16:2(9Z,12Z)) (MNXM1093379)
Not balanced or not checked.

The same reaction in each source database:
- BiGG GGGT_EPA_HDDE_1_h (Galactolipid galactosyltransferase(20:5(5Z,8Z,11Z,14Z,17Z)/16:2(9Z,12Z))): 1,2-Diacyl-sn-glycerol(14:0/16:0) + Digalactosyl-diacylglycerol(20:5(5Z,8Z,11Z,14Z,17Z)/16:2(9Z,12Z)) = 1,2-Diacyl-3-O-galactosyl-sn-glycerol(14:0/16:0) + 1,2-Diacyl-3-O-galactosyl-sn-glycerol(20:5(5Z,8Z,11Z,14Z,17Z)/16:2(9Z,12Z))
